MNXR120837: phthioceranic/hydroxyphthioceranic acid synthase

Reaction: 7 (S)-methylmalonyl-CoA + 20 H(+) + O-(S-hexadecanoylpantetheine-4'-phosphoryl)-L-serine residue + 13 NADPH = 7 CO2 + a C37-hydroxyphthioceranyl-[(hydroxy)phthioceranic acid synthase] + 13 NADP(+) + 7 CoA + 6 H2O
Mass and charge balanced.
Compounds:
- (S)-methylmalonyl-CoA (MNXM1107904; chebi:57327), C25H35N7O19P3S, charge -5, SMILES C[C@@H](C(=O)[O-])C(=O)SCCNC(=O)CCNC(=O)[C@H](O)C(C)(C)COP(=O)([O-])OP(=O)([O-])OC[C@H]1O[C@@H](N2C=NC3=C2N=CN=C3N)[C@H](O)[C@@H]1OP(=O)([O-])[O-]
- H(+) (MNXM1; mnx:PROTON), H, charge 1, SMILES [H+]
- O-(S-hexadecanoylpantetheine-4'-phosphoryl)-L-serine residue (MNXM728537; chebi:78483), C30H55N3O9PS*2, charge -1, SMILES [*]N[C@@H](COP(=O)([O-])OCC(C)(C)[C@@H](O)C(=O)NCCC(=O)NCCSC(=O)CCCCCCCCCCCCCCC)C([*])=O
- NADPH (MNXM738702; chebi:57783), C21H26N7O17P3, charge -4, SMILES NC(=O)C1=CN([C@@H]2O[C@H](COP(=O)([O-])OP(=O)([O-])OC[C@H]3O[C@@H](N4C=NC5=C4N=CN=C5N)[C@H](OP(=O)([O-])[O-])[C@@H]3O)[C@@H](O)[C@H]2O)C=CC1
- CO2 (MNXM13; chebi:16526), CO2, charge 0, SMILES O=C=O
- a C37-hydroxyphthioceranyl-[(hydroxy)phthioceranic acid synthase] (MNXM164647; metacycM:C37-hydroxyphthioceranyl-PKS2), C51H97N3O10PS*2, charge -1, SMILES [*]N[C@@H](COP(=O)([O-])OCC(C)(C)[C@@H](O)C(=O)NCCC(=O)NCCSC(=O)[C@@H](C)C[C@@H](C)C[C@@H](C)C[C@@H](C)C[C@@H](C)C[C@@H](C)C[C@@H](C)[C@H](O)CCCCCCCCCCCCCCC)C([*])=O
- NADP(+) (MNXM5; chebi:58349), C21H25N7O17P3, charge -3, SMILES NC(=O)C1=CC=C[N+]([C@@H]2O[C@H](COP(=O)([O-])OP(=O)([O-])OC[C@H]3O[C@@H](N4C=NC5=C4N=CN=C5N)[C@H](OP(=O)([O-])[O-])[C@@H]3O)[C@@H](O)[C@H]2O)=C1
- CoA (MNXM727276; chebi:57287), C21H32N7O16P3S, charge -4, SMILES CC(C)(COP(=O)([O-])OP(=O)([O-])OC[C@H]1O[C@@H](N2C=NC3=C2N=CN=C3N)[C@H](O)[C@@H]1OP(=O)([O-])[O-])[C@@H](O)C(=O)NCCC(=O)NCCS
- H2O (WATER; mnx:WATER), H2O, charge 0, SMILES [H]O[H]
EC numbers: 2.3.1.287 (phthioceranic/hydroxyphthioceranic acid synthase)

The same reaction in each source database:
- MetaCyc RXN-17323: a palmitoyl-[(hydroxy)phthioceranic acid synthase] + 7 (S)-methylmalonyl-CoA + 13 NADPH + 20 H+ => a C37-hydroxyphthioceranyl-[(hydroxy)phthioceranic acid synthase] + 7 coenzyme A + 7 CO2 + 13 NADP+ + 6 H2O
- ModelSEED rxn43893: 13 NADPH + 20 H+ + 7 D-methylmalonyl-CoA + Palmitoyl-ACP = 6 H2O + 13 NADP + 7 CoA + 7 CO2 + C37-hydroxyphthioceranyl-PKS2
